# NCOR2
Organism: Homo sapiens
Identifier: Q9Y618
Protein name: Nuclear receptor corepressor 2

Regulation collected from pathway and interaction resources:
- RBPJ (Recombining binding protein suppressor of hairless) activates NCOR2 [BioGRID, CancerCellMap, Cui2007, HINT, HPRD, IntAct, Lit-BM-17, NetPath, SPIKE, SignaLink3, Wang; PMID 11509665, 9694793, 10713164, 11404076, 21475249, 17145710, 18391971, 23331499]
- CHUK (Inhibitor of nuclear factor kappa-B kinase subunit alpha) inhibits NCOR2 [HINT, HPRD, Macrophage, PhosphoPoint, PhosphoSite, REACH, SIGNOR, Sparser, iPTMnet, phosphoELM; PMID 15494311, 16382138, 16846590, 18374649, 23041317, 23343355]
- NFKB1 (Nuclear factor NF-kappa-B p105 subunit) activates NCOR2 [HPRD, Macrophage, Wang; PMID 10777532, 12150997, 15494311, 15811852, 16382138, 16846590]
- SNW1 (SNW domain-containing protein 1) inhibits NCOR2 [CancerCellMap, Cui2007, HINT, HPRD, IntAct, Lit-BM-17, NetPath, SIGNOR, SPIKE, Wang; PMID 10713164, 11509665, 14985122, 20467437, 10644367, 17145710]
- RELA (Transcription factor p65) inhibits NCOR2 [CancerCellMap, HINT, HPRD, InnateDB, Lit-BM-17, Macrophage, SIGNOR, SPIKE, Wang; PMID 12589049, 10777532, 16382138, 14982881]
- EP300 (Histone acetyltransferase p300) acts on NCOR2 [Macrophage; PMID 12456660, 16135789, 16382138]
- PPARA (Peroxisome proliferator-activated receptor alpha) activates NCOR2 [BioGRID, Cui2007, HINT, HPRD, IntAct, LMPID, Lit-BM-17, SPIKE, Wang; PMID 11845213, 19955185, 10617569]
- CDK2 (Cyclin-dependent kinase 2) inhibits NCOR2 [SIGNOR, Sparser; PMID 32266261, 18838553]
- SIRT1 (NAD-dependent protein deacetylase sirtuin-1) activates NCOR2 [SIGNOR, SPIKE; PMID 22395773, 15175761]
- CAMK2A (Calcium/calmodulin-dependent protein kinase type II subunit alpha) inhibits NCOR2 [HPRD, PhosphoSite, SIGNOR, iPTMnet; PMID 22888005]
- CAMK2G (Calcium/calmodulin-dependent protein kinase type II subunit gamma) inhibits NCOR2 [SIGNOR, iPTMnet; PMID 22888005]
- CHUK+IKBKB+IKBKG complex inhibits NCOR2 [SIGNOR; PMID 15494311]
- CSNK2A1 (Casein kinase II subunit alpha) acts on NCOR2 [HPRD, PhosphoSite, phosphoELM; PMID 11451368]
- FOXO1 (Forkhead box protein O1) inhibits NCOR2 [SPIKE; PMID 18391971]
- IKBKB (Inhibitor of nuclear factor kappa-B kinase subunit beta) acts on NCOR2 [SIGNOR; PMID 15494311]
- NR0B1 (Nuclear receptor subfamily 0 group B member 1) activates NCOR2 [SIGNOR; PMID 19237537]
- SIK1 (Serine/threonine-protein kinase SIK1) acts on NCOR2 [PhosphoSite, Sparser; PMID 26778753]
- Signalling regulators without a cited paper, each inhibits NCOR2: AKT1, MAPK1, MAPK3 [Wang]
- Signalling regulators without a cited paper, each activates (majority of sources) or inhibits NCOR2: MAP2K1, MAP3K1, MAPK14 [Cui2007, Wang]
- AR (Androgen receptor) regulates transcription of NCOR2 [HTRIdb, ReMap, RegNetwork, TRED, DoRothEA confidence B; PMID 20610535]
- NFKB1 (Nuclear factor NF-kappa-B p105 subunit) induces transcription of NCOR2 [ReMap, TRRUST, DoRothEA confidence B; PMID 17876798]
- RELA (Transcription factor p65) induces transcription of NCOR2 [ReMap, TRRUST, DoRothEA confidence B; PMID 17876798]
- SPEN (Msx2-interacting protein) induces transcription of NCOR2 [TRRUST, DoRothEA confidence D; PMID 11331609]
- STAT6 (Signal transducer and activator of transcription 6) regulates transcription of NCOR2 [PAZAR; PMID 21828071]
- Transcription factors without a cited paper, each regulates transcription of NCOR2: RARA [ReMap, RegNetwork, TRED, DoRothEA confidence B]
- hsa-miR-100 targets the mRNA of NCOR2 [miRTarBase; PMID 24244722]
- hsa-miR-10a-5p targets the mRNA of NCOR2 [miRTarBase; PMID 21212796]
- hsa-miR-10b-5p targets the mRNA of NCOR2 [miRTarBase; PMID 21212796]
- hsa-miR-125b targets the mRNA of NCOR2 [miRTarBase; PMID 23514806]
- hsa-miR-16 targets the mRNA of NCOR2 [miRTarBase; PMID 22292036]
- hsa-miR-30c targets the mRNA of NCOR2 [miRTarBase; PMID 24623846]
- Phosphorylation at Thr1383 by SIK1 [PhosphoSite, Sparser; PMID 26778753]
- Phosphorylation at Ser2407 by CAMK2G [SIGNOR; PMID 22888005]; CHUK [PhosphoSite, SIGNOR, phosphoELM; PMID 15494311]; IKBKG [PhosphoSite, SIGNOR, phosphoELM; PMID 15494311]; IKBKB [PhosphoSite, SIGNOR, phosphoELM; PMID 15494311]
- Phosphorylation at Ser2426 by CAMK2A [HPRD, PhosphoSite, SIGNOR; PMID 22888005]
- Phosphorylation at Ser2453 by CAMK2A [HPRD, PhosphoSite]
- Phosphorylation at Ser2511 by CSNK2A1 [HPRD, PhosphoSite, phosphoELM]
- Binding partners, no direction known: AHR [BioGRID, HINT, HPRD, SPIKE; PMID 10395741, 15325265, 12139968, 17145710]; ARNT [HPRD, SPIKE; PMID 10395741, 17145710]; ATXN1 [HINT, Lit-BM-17; PMID 16121196, 21475249]; ATXN1L [HINT, Lit-BM-17; PMID 16121196, 21475249]; CBFA2T2 [HPRD, SPIKE; PMID 12242670, 16713569]; CIR1 [HPRD, Wang; PMID 11509665]; DEAF1 [ELM, LMPID; PMID 17560331, 23372760]; ETV3 [Cui2007, Wang]; FOS [HINT, HPRD, Lit-BM-17; PMID 10777532, 20195357]; GPS2 [DIP, HINT, IntAct, Lit-BM-17; PMID 21240272, 33961781, 24943844, 26186194]; HDAC1 [HPRD, NetPath, SPIKE, Wang; PMID 11739383, 9694793, 17145710]; HDAC10 [HPRD, SPIKE; PMID 11739383, 17145710]; HDAC2 [Cui2007, Wang]; HDAC4 [HINT, HPRD, Wang; PMID 10640275, 11804585, 12205093, 30321390]; HDAC5 [HINT, HPRD, Lit-BM-17; PMID 10640275, 10869435]; HDAC7 [HINT, HPRD; PMID 10640276, 23752268]; MET [Cui2007, Wang]; NCOR1 [Cui2007, Lit-BM-17, SPIKE, Wang; PMID 11013263, 16033423]; NFKBIA [CancerCellMap, HINT, HPRD, InnateDB, SPIKE, Wang; PMID 12589049, 15536134]; NR1D1 [HINT, HPRD; PMID 16219912, 15604093]; NR1H2 [HINT, HPRD, Lit-BM-17; PMID 16219912, 15604093]; NR1I2 [BioGRID, HINT, HPRD, Lit-BM-17; PMID 16144941, 12072427, 16219912]; NR3C1 [HPRD, Lit-BM-17; PMID 12011091, 15870285]; NR4A1 [HPRD, Lit-BM-17, SPIKE; PMID 11559707, 16002533, 16713569]; PARD3 [Cui2007, Wang]; PML [BioGRID, HPRD; PMID 11585900]; PPARD [HINT, HPRD, Lit-BM-17; PMID 11867749, 15001550]; RARA [BioGRID, DIP, HINT, HPRD, IntAct, Lit-BM-17, SPIKE, Wang; PMID 11929748, 20543827, 10082574, 16219912, 17475621, 25303530, 7566127, 9256429, 9380707, 9415406, 15604093, 16713569]; RARB [HINT, HPRD, Wang; PMID 12665583, 15604093]; RARG [HPRD, Wang; PMID 12665583, 15604093]
- Binding partners, no direction known: RUNX1 [HINT, HPRD; PMID 16042694, 17560331]; RUNX1T1 [ELM, HINT, HPRD, LMPID, Lit-BM-17, SPIKE; PMID 17560331, 23372760, 11113190, 14982881, 9819405, 12874834, 16713569]; RXRA [Cui2007, HINT, HPRD, Lit-BM-17, Wang; PMID 10082574, 21613212, 9415406, 9878542, 12665583, 15604093]; RXRG [HPRD, Wang; PMID 15604093]; SKIL [HPRD, Lit-BM-17; PMID 15231748, 10049357]; SP1 [HPRD, Lit-BM-17; PMID 15878880]; SRF [HPRD, Lit-BM-17; PMID 10777532]; TBL1X [DIP, HINT, HPRD, IntAct; PMID 21240272, 10809664]; THRA [Cui2007, HINT, HPRD, Lit-BM-17, SPIKE, Wang; PMID 16219912, 7566127, 9415406, 17242407, 11259580]; THRB [HINT, HPRD, IntAct, Lit-BM-17; PMID 11518802, 19211732, 9415406, 9751500, 9878542, 20956942, 9605924, 17242407]; VDR [HINT, Lit-BM-17; PMID 12460926, 9878542]; WNT2 [Cui2007, Wang]; ZBTB16 [DIP, HINT, HPRD, Lit-BM-17; PMID 9824158, 14982881, 16024608, 9256429, 9765306, 11865059, 24821727]

Intercellular roles and location: intracellular
SIGNOR pathways: Acute Myeloid Leukemia
NetPath pathways: Androgen receptor (AR); Notch
SignaLink pathways: Notch